# 4-Chlorobiphenyl + Oxygen + NADPH + H+ <=> cis-2,3-Dihydro-2,3-dihydroxy-4'-chlorobiphenyl + NADP+
KEGG reaction R05262

Equation:
4-Chlorobiphenyl + Oxygen + NADPH + H+ <=> cis-2,3-Dihydro-2,3-dihydroxy-4'-chlorobiphenyl + NADP+

Compounds:
* NADPH (C00005, C21H30N7O17P3)
* NADP+ (C00006, C21H29N7O17P3)
* Oxygen (C00007, O2)
* H+ (C00080, H)
* 4-Chlorobiphenyl (C06584, C12H9Cl)
* cis-2,3-Dihydro-2,3-dihydroxy-4'-chlorobiphenyl (C06585, C12H11ClO2)

Substrate-product pairs:
* NADPH / NADP+ (RC00001)
* 4-Chlorobiphenyl / cis-2,3-Dihydro-2,3-dihydroxy-4'-chlorobiphenyl (RC00098)

Pathways:
* Dioxin degradation (map00621)
* Metabolic pathways (map01100)
* Microbial metabolism in diverse environments (map01120)
* Degradation of aromatic compounds (map01220)

Modules:
* Biphenyl degradation, biphenyl => 2-oxopent-4-enoate + benzoate (M00543)

Enzymes:
* biphenyl 2,3-dioxygenase (EC 1.14.12.18)

Orthologs:
* biphenyl 2,3-dioxygenase subunit alpha (bphAa, bphA1, K08689)
* biphenyl 2,3-dioxygenase subunit beta (bphAb, bphA2, K15750)
* biphenyl 2,3-dioxygenase ferredoxin component (bphAc, bphA3, K18087)
* biphenyl 2,3-dioxygenase ferredoxin reductase component (bphAd, bphA4, K18088)
